XIAP: innate immunity interactions
Curated in InnateDB. Organism: Homo sapiens.

ACVR1B interacts with XIAP (physical association). anti tag coimmunoprecipitation, kidney cell line, PMID 11356828; affinity chromatography technology, PMID 11356828
AFP physically interacts with XIAP (physical interaction). coimmunoprecipitation, liver cancer cell, PMID 16869888; pull down, PMID 16869888
APAF1 physically interacts with XIAP (physical interaction). gst pull down, monocyte, peripheral blood, PMID 11230124; gst pull down, kidney cell line, PMID 12181739
APP physically interacts with XIAP (physical interaction). surface plasmon resonance, PMID 14576775
BIRC3 interacts with XIAP (physical association). coimmunoprecipitation, epithelial cell, cervical cancer cell line, PMID 17069460; affinity chromatography technology, PMID 17069460; affinity chromatography technology, PMID 24552816
BIRC5 physically interacts with XIAP (physical interaction). coimmunoprecipitation, epithelial cell, breast adenocarcinoma cell line, PMID 15218035; gst pull down, PMID 15218035; anti tag coimmunoprecipitation, PMID 15218035; anti tag coimmunoprecipitation, embryonic kidney cell line, PMID 17613533; pull down, PMID 15218035
BRCA1 physically interacts with XIAP (physical interaction). coimmunoprecipitation, ovary cancer cell line, PMID 16322207; gst pull down, kidney cell line, PMID 16322207; pull down, PMID 16322207
CAPNS1 interacts with XIAP (biochemical reaction; XIAP as enzyme target, CAPNS1 as enzyme target). protease assay, PMID 12121983
CASP3 physically interacts with XIAP (physical interaction). pull down, PMID 9525868; gst pull down, PMID 9545235; coimmunoprecipitation, monocyte, peripheral blood, PMID 11230124; gst pull down, PMID 11230124; anti tag coimmunoprecipitation, kidney cell line, PMID 11927604; affinity chromatography technology, PMID 9525868; gst pull down, PMID 9230442; anti tag coimmunoprecipitation, kidney cell line, PMID 11447297; gst pull down, PMID 11359776; anti tag coimmunoprecipitation, kidney cell line, PMID 15200957; gst pull down, PMID 12181739; anti tag coimmunoprecipitation, NTERA-2 cell, PMID 11157976; x-ray crystallography, PMID 11257232; coimmunoprecipitation, keratinocyte, PMID 12529384; coimmunoprecipitation, epithelial cell, cervical cancer cell line, PMID 17069460; pull down, PMID 11257232; pull down, PMID 9384571; pull down, PMID 11359776; pull down, PMID 9230442; pull down, PMID 11447297; coimmunoprecipitation, PMID 15200957; unspecified method, PMID 15650747; pull down, PMID 15507451; pull down, PMID 11257230; enzymatic study, PMID 18723680; pull down, PMID 23979166
CASP9 interacts with XIAP (physical association). affinity chromatography technology, PMID 14523016; affinity chromatography technology, PMID 15300255; affinity chromatography technology, PMID 9545235; affinity chromatography technology, PMID 11801603; affinity chromatography technology, PMID 11242052; affinity chromatography technology, PMID 17291493; affinity chromatography technology, PMID 19698783; proximity ligation assay, PMID 25241761; affinity chromatography technology, PMID 16322207; affinity chromatography technology, PMID 23074197; two hybrid, PMID 25416956
COMMD1 physically interacts with XIAP (physical interaction). two hybrid, PMID 14685266; coimmunoprecipitation, kidney cell line, PMID 14685266; anti tag coimmunoprecipitation, kidney cell line, PMID 14685266; pull down, PMID 18795889
Cleavage reaction involving CASP3 and XIAP (protein cleavage; CASP3 as enzyme, XIAP as enzyme target). protease assay, T cell, T-lymphocyte cell line, PMID 15014070; protease assay, T cell, T-lymphocyte cell line, PMID 19559631
Cleavage reaction involving XIAP and CASP7 (protein cleavage; CASP7 as enzyme, XIAP as enzyme target). protease assay, T cell, T-lymphocyte cell line, PMID 19559631
Complex of 19 interactors (physical association). anti tag coimmunoprecipitation, epithelial cell, embryonic kidney cell line, PMID 21903422
Complex of 3 interactors (physical association). anti tag coimmunoprecipitation, fibroblast, kidney, PMID 9878061
Complex of 3 interactors (physical association). anti tag coimmunoprecipitation, kidney cell line, PMID 19667203
Complex of 3 interactors (physical association). coimmunoprecipitation, PMID 12874265
Complex of 3 interactors (physical association). coimmunoprecipitation, kidney cell line, PMID 15507451
Complex of 3 interactors (physical interaction). anti tag coimmunoprecipitation, kidney cell line, PMID 11157976
Complex of 3 interactors (physical interaction). gst pull down, PMID 12181739
Complex of 3 interactors (ubiquitination; XIAP as enzyme, CASP9 as enzyme target, UBE2D3 as enzyme). ubiquitination reaction, PMID 15749826
Complex of 3 interactors (ubiquitination; XIAP as enzyme, UBE2D2 as enzyme, CASP3 as enzyme target). ubiquitination reaction, PMID 11447297
Complex of 3 interactors (ubiquitination; XIAP as enzyme, UBE2D3 as enzyme, CASP9 as enzyme target). ubiquitination reaction, PMID 15749826
Complex of 4 interactors (physical association). anti tag coimmunoprecipitation, PMID 15218035
Complex of 4 interactors (physical association). coimmunoprecipitation, epithelial cell, breast adenocarcinoma cell line, PMID 16352606
Complex of 4 interactors (physical association). pull down, epithelial cell, cervical cancer cell line, PMID 21653699
Complex of 4 interactors (physical interaction). coimmunoprecipitation, epithelial cell, breast adenocarcinoma cell line, PMID 16352606
GLI2 interacts with XIAP (physical association; XIAP dna). chromatin immunoprecipitation assay, cholangiocarcinoma cell line, PMID 21483830
GSPT1 physically interacts with XIAP (physical interaction). gst pull down, PMID 12865429; affinity chromatography technology, PMID 12865429; coimmunoprecipitation, kidney cell line, PMID 12865429
HNRNPA1 interacts with XIAP (translational regulation). affinity chromatography technology, PMID 17287399; nucleic acid uv cross-linking assay, PMID 17287399
HNRNPC interacts with XIAP (translational regulation). affinity chromatography technology, PMID 17287399; nucleic acid uv cross-linking assay, PMID 12482981; coimmunoprecipitation, kidney cell line, PMID 12482981
HTRA2 interacts with XIAP (biochemical reaction; XIAP as enzyme target, HTRA2 as enzyme). protease assay, PMID 12835328; coimmunoprecipitation, kidney cell line, PMID 12835328
HTRA2 physically interacts with XIAP (physical interaction). gst pull down, PMID 12865429; affinity chromatography technology, PMID 12865429; fluorescence polarization spectroscopy, PMID 11801603; unspecified method, PMID 15200957; coimmunoprecipitation, kidney cell line, PMID 11583623; mutation analysis, PMID 11583623; coimmunoprecipitation, kidney cell line, PMID 15201285; coimmunoprecipitation, kidney cell line, PMID 17311912; pull down, PMID 12865429; coimmunoprecipitation, PMID 15300255; pull down, PMID 15201285; pull down, PMID 11803371; far western blotting, PMID 11606597; surface plasmon resonance, PMID 24698088; pull down, PMID 24698088
HTRA4 physically interacts with XIAP (physical interaction). coimmunoprecipitation, kidney cell line, PMID 15201285
NFKB1 physically interacts with XIAP (physical interaction). unspecified method, endothelial cell, PMID 9653098
Phosphorylation of RAF1 by XIAP (phosphorylation; XIAP as enzyme, RAF1 as enzyme target). protein kinase assay, PMID 16964381
Phosphorylation of XIAP by Akt1 (phosphorylation; XIAP as enzyme target, Akt1 as enzyme). protein kinase assay, PMID 14645242
Phosphorylation of XIAP by AKT2 (phosphorylation; XIAP as enzyme target, AKT2 as enzyme). protein kinase assay, PMID 14645242
RAF1 physically interacts with XIAP (physical interaction). anti tag coimmunoprecipitation, epithelial cell, kidney cell line, PMID 16964381; coimmunoprecipitation, epithelial cell, breast adenocarcinoma cell line, PMID 16964381; gst pull down, PMID 16964381; pull down, PMID 16964381; enzymatic study, PMID 16964381; two hybrid, PMID 16964381
SEPT4 physically interacts with XIAP (physical interaction). gst pull down, PMID 15029247; anti tag coimmunoprecipitation, fibroblast, kidney, PMID 15029247; pull down, PMID 21185211; enzymatic study, PMID 22185822; pull down, PMID 15029247
SIVA1 interacts with XIAP (physical association). two hybrid, PMID 19584092; anti tag coimmunoprecipitation, epithelial cell, embryonic kidney cell line, PMID 19584092; coimmunoprecipitation, epithelial cell, colorectal adenocarcinoma cell line, PMID 19584092; affinity chromatography technology, PMID 19584092; affinity chromatography technology, PMID 22343716
SSB interacts with XIAP (translational regulation). affinity chromatography technology, PMID 17287399; nucleic acid uv cross-linking assay, PMID 10848591; coimmunoprecipitation, epithelial cell, cervical cancer cell line, PMID 12482981
STRADB physically interacts with XIAP (physical interaction). two hybrid, PMID 12048196; gst pull down, PMID 12048196; pull down, PMID 12048196
TAB1 physically interacts with XIAP (physical interaction). anti tag coimmunoprecipitation, kidney cell line, PMID 12048196; x-ray crystallography, PMID 17560374; surface plasmon resonance, PMID 17560374; anti tag coimmunoprecipitation, kidney cell line, PMID 11865055; coimmunoprecipitation, fibroblast, kidney, PMID 9878061; two hybrid, PMID 9878061
TGFBR1 interacts with XIAP (physical association). anti tag coimmunoprecipitation, epithelial cell, embryonic kidney cell line, PMID 19531477
TRAF6 physically interacts with XIAP (physical interaction). anti tag coimmunoprecipitation, kidney cell line, PMID 12048196; two hybrid, PMID 22493164
UBE2D1 physically interacts with XIAP (physical interaction). gst pull down, PMID 15218035; two hybrid, PMID 19549727; two hybrid, PMID 21113135; pull down, PMID 17318174; pull down, PMID 22825849; pull down, PMID 15749826; pull down, PMID 24975362
Ubiquitination reaction involving COMMD1 and XIAP (ubiquitination; XIAP as enzyme, COMMD1 as enzyme target). ubiquitination reaction, PMID 14685266
Ubiquitination reaction involving DIABLO and XIAP (ubiquitination; XIAP as enzyme, DIABLO as enzyme target). ubiquitination reaction, kidney cell line, PMID 15300255; ubiquitination reaction, kidney cell line, PMID 15749826; ubiquitination reaction, PMID 12121969
Ubiquitination reaction involving XIAP and CASP9 (ubiquitination; XIAP as enzyme, CASP9 as enzyme target). ubiquitination reaction, kidney cell line, PMID 15300255
XAF1 physically interacts with XIAP (physical interaction). anti tag coimmunoprecipitation, embryonic kidney cell line, PMID 17613533; two hybrid, PMID 11175744; enzymatic study, PMID 22811387
XIAP interacts with BIRC2 (physical association). coimmunoprecipitation, epithelial cell, cervical cancer cell line, PMID 17069460; affinity chromatography technology, PMID 16263936; affinity chromatography technology, PMID 17069460; affinity chromatography technology, PMID 22711539
XIAP interacts with CASP10 (physical association). two hybrid, PMID 25416956
XIAP interacts with CASP6 (physical association). gst pull down, kidney cell line, PMID 9545235; anti tag coimmunoprecipitation, kidney cell line, PMID 15200957; coimmunoprecipitation, PMID 15200957
XIAP interacts with ERCC3 (physical association). two hybrid, PMID 25416956
XIAP interacts with INPP5D (physical association; XIAP dna). anti bait coimmunoprecipitation, monocyte, peripheral blood, PMID 22815893; affinity chromatography technology, PMID 22815893
XIAP interacts with LONRF1 (physical association). two hybrid, PMID 25416956
XIAP interacts with NEK6 (physical association). two hybrid, PMID 25416956
XIAP interacts with RFC5 (physical association). two hybrid, PMID 25416956
XIAP interacts with RIPK2 (physical association). anti tag coimmunoprecipitation, kidney cell line, PMID 19667203; coimmunoprecipitation, monocyte, peripheral blood, PMID 19667203; pull down, PMID 19667203; affinity chromatography technology, PMID 19667203; affinity chromatography technology, PMID 22607974; affinity chromatography technology, PMID 22815893; affinity chromatography technology, PMID 23818254; two hybrid, PMID 25416956
XIAP interacts with SSX2IP (physical association). two hybrid, PMID 25416956
XIAP interacts with VPS37C (physical association). two hybrid, PMID 25416956
XIAP interacts with XIAP (ubiquitination; XIAP as enzyme, XIAP as enzyme target). ubiquitination reaction, kidney cell line, PMID 15078891
XIAP physically interacts with Bmpr1a (physical interaction). anti tag coimmunoprecipitation, fibroblast, kidney, PMID 9878061
XIAP physically interacts with CASP7 (physical interaction). pull down, PMID 9525868; gst pull down, PMID 9545235; gst pull down, PMID 9230442; gst pull down, PMID 11359776; x-ray crystallography, PMID 11257231; gst pull down, PMID 11257231; anti tag coimmunoprecipitation, kidney cell line, PMID 15200957; x-ray crystallography, PMID 11257230; gst pull down, PMID 11257230; affinity chromatography technology, PMID 9525868; pull down, PMID 11257232; pull down, PMID 11359776; pull down, PMID 9230442; pull down, PMID 9384571; unspecified method, PMID 15650747; pull down, PMID 14512414; pull down, PMID 11257231; pull down, PMID 11257230; pull down, PMID 23979166; coimmunoprecipitation, PMID 15200957; affinity chromatography technology, PMID 15580265
XIAP physically interacts with CASP9 (physical interaction). pull down, PMID 11242052; anti tag coimmunoprecipitation, kidney cell line, PMID 11927604; gst pull down, PMID 9545235; coimmunoprecipitation, monocyte, peripheral blood, PMID 11230124; gst pull down, PMID 11230124; anti tag coimmunoprecipitation, kidney cell line, PMID 15300255; anti tag coimmunoprecipitation, kidney cell line, PMID 15200957; gst pull down, kidney cell line, PMID 12181739; anti tag coimmunoprecipitation, kidney cell line, PMID 11157976; biochemical, PMID 12620238; enzymatic study, PMID 15749826; pull down, PMID 11390657; two hybrid, PMID 16189514; far western blotting, PMID 15280366; pull down, PMID 18022362; pull down, PMID 9545235; x-ray crystallography, PMID 12620238; coimmunoprecipitation, PMID 15300255; pull down, PMID 15507451; pull down, PMID 16701639; pull down, PMID 17179183; pull down, PMID 14512414; unspecified method, PMID 19153467
XIAP physically interacts with CHEK1 (physical interaction). gst pull down, PMID 14759516; coimmunoprecipitation, epithelial cell, cervical cancer cell line, PMID 14759516; pull down, PMID 14759516
XIAP physically interacts with DIABLO (physical interaction). anti tag coimmunoprecipitation, kidney cell line, PMID 11927604; far western blotting, PMID 11606597; affinity chromatography technology, PMID 11606597; gst pull down, PMID 11606597; surface plasmon resonance, PMID 11257231; gst pull down, PMID 12865429; gst pull down, PMID 11242052; gst pull down, PMID 12181739; anti tag coimmunoprecipitation, kidney cell line, PMID 11157976; anti tag coimmunoprecipitation, kidney cell line, PMID 15078891; coimmunoprecipitation, epithelial cell, cervical cancer cell line, PMID 12660240; surface plasmon resonance, PMID 17686459; affinity chromatography technology, PMID 11140638; pull down, PMID 14523016; far western blotting, PMID 14523016; enzymatic study, PMID 12525502; pull down, PMID 12511567; pull down, PMID 10929712; x-ray crystallography, PMID 11140638; coimmunoprecipitation, PMID 15300255; affinity chromatography technology, PMID 15650747; pull down, PMID 19667203; pull down, PMID 14512414; pull down, PMID 17179183; unspecified method, PMID 19153467; pull down, PMID 11257231; pull down, PMID 11257230; pull down, PMID 11140637; enzymatic study, PMID 15200957; pull down, PMID 23251006
XIAP physically interacts with Hccs (physical interaction). gst pull down, PMID 16858406; anti tag coimmunoprecipitation, fibroblast, kidney, PMID 16858406
XIAP physically interacts with Htra2 (physical interaction). anti tag coimmunoprecipitation, kidney cell line, PMID 11604410
XIAP physically interacts with MAP3K7 (physical interaction). anti tag coimmunoprecipitation, kidney cell line, PMID 12048196; anti tag coimmunoprecipitation, kidney cell line, PMID 11865055; pull down, PMID 11865055
XIAP physically interacts with Maged1 (physical interaction). anti tag coimmunoprecipitation, lymphocyte, bone marrow cell line, PMID 11546791
XIAP physically interacts with TAB2 (physical interaction). anti tag coimmunoprecipitation, kidney cell line, PMID 12048196
XIAP physically interacts with XIAP (physical interaction). anti tag coimmunoprecipitation, kidney cell line, PMID 11927604; surface plasmon resonance, PMID 14576775; two hybrid, PMID 16189514; two hybrid, PMID 21113135; enzymatic study, PMID 22825849; enzymatic study, PMID 23259674; enzymatic study, PMID 16338389; enzymatic study, PMID 24975362